# NOP53
Type: protein
Organism: Homo sapiens
Identifier: Q9NZM5
Protein name: Ribosome biogenesis protein NOP53

Curated causal relations that act on it:
- ATM (Serine-protein kinase ATM) destabilizes NOP53 by phosphorylation at Thr289 (PATEQAAtQESTFQE), Ser233 (ARLHTKPsQAPAVEV).
  Evidence (PMID 27829214; Homo sapiens, HEK-293 cell): PICT-1 S233 and T289 were identified as the key phosphorylation sites in this pathway, as mutating both to alanine abolished UVB-induced increase of PICT-1 phosporylation. Inhibition of PIKKs or ATM (with wortmannin and KU55933, respectively) prevented the agglomeration and degradation of PICT-1, suggesting that ATM is a key regulator of PICT-1.